EC 3.3.2.10: soluble epoxide hydrolase (BRENDA) (part 3 of 26)

Natural substrates and products (continued):
- (5Z,8Z,11Z)-14,15-epoxyeicosatrienoic acid + H2O -> (5Z,8Z,11Z)-14,15-dihydroxyeicosatrienoic acid (i.e. EETs, showing endothelium-derived hyperpolarizing factor effects dominating in microvessels independent of nitric oxide and prostacyclin. sEH reduces the beneficial effects of EETs); Mus musculus, Homo sapiens, Rattus norvegicus [Wang 2010]
- (5Z,8Z,14Z)-11,12-epoxyeicosatrienoic acid + H2O -> (5Z,8Z,14Z)-11,12-dihydroxyeicosatrienoic acid; Homo sapiens, Mus musculus, Mus musculus C57BL6, Rattus norvegicus, Mus musculus C57BL/6 [Oguro 2009a, Marino 2009, Iliff 2009, Chaudhary 2010, Eldrup 2009, Deng 2010, Xie 2010, Imig 2009, Marowsky 2009]
- (8R)-hydroxy-(11S,12S)-epoxy-(5Z,9E,14Z)-eicosatrienoic acid + H2O -> (8R,11R,12S)-trihydroxy-(5Z,9E,14Z)-eicosatrienoic acid (i.e. hepoxilin A3, hydrolysis in liver is mainly catalyzed by soluble epoxide hydrolase); Mus musculus [Cronin 2011]
- (8Z,11Z,14Z)-5,6-epoxyeicosatrienoic acid + H2O -> (8Z,11Z,14Z)-5,6-dihydroxyeicosatrienoic acid; Homo sapiens, Mus musculus, Rattus norvegicus, Mus musculus C57BL/6 [Oguro 2009a, Marino 2009, Iliff 2009, Eldrup 2009, Deng 2010, Xie 2010, Imig 2009, Marowsky 2009]
- (R)-styrene oxide + H2O -> (R)-styrene glycol; Danio rerio [Woo 2012a]
- (S)-styrene oxide + H2O -> (S)-styrene glycol; Danio rerio [Woo 2012b]
- (S)-styrene oxide + H2O -> (S)-styrene glycol (the enzyme possesses (S)-styrene oxide-preferred hydrolytic activity); Danio rerio [Woo 2012a]
- 11,12-epoxyeicosatrienoic acid + H2O -> 11,12-dihydroxyeicosatrienoic acid; Rattus norvegicus, Mus musculus [DuTeaux 2004, Deng 2010]
- 14,15-epoxyeicosatrienoic acid + H2O -> 14,15-dihydroxyeicosatrienoic acid; Rattus norvegicus, Mus musculus [DuTeaux 2004, Deng 2010]
- 14S,15R-epoxy-eicosatrienoic acid + H2O -> 14S,15R-dihydroxy-eicosatrienoic acid; Homo sapiens [Lee 2017]
- 5,6-epoxyeicosatrienoic acid + H2O -> 5,6-dihydroxyeicosatrienoic acid; Rattus norvegicus, Mus musculus [DuTeaux 2004, Deng 2010]
- 8,9-epoxyeicosatrienoic acid + H2O -> 8,9-dihydroxyeicosatrienoic acid; Rattus norvegicus, Mus musculus [DuTeaux 2004, Deng 2010]
- 9,10-epoxy-18-hydroxy octadeca-(12Z)-eneoic acid + H2O -> ?; Solanum tuberosum, Citrus jambhiri [Newman 2005]
- 9,10-epoxy-18-hydroxy octadeca-(12Z)-eneoic acid + H2O -> ? (step in cutin biosynthesis); Malus pumila [Newman 2005]
- 9R,10R-trans-epoxy-13R-hydroxy-11E-octadecenoic acid + H2O -> (9R,10S,13R)-trihydroxy-11E-octadecenoic acid; Homo sapiens, Mus musculus [Yamanashi 2018]
- 9R,10S-cis-epoxy-13R-hydroxy-11E-octadecenoic acid -> (9R,10R,13R)-trihydroxy-11E-octadecenoic acid; Homo sapiens [Yamanashi 2018]
- cis-11,12-epoxyeicosatrienoic acid + H2O -> ?; Rattus norvegicus [Yu 2000]
- cis-14,15-epoxyeicosatrienoic acid + H2O -> ?; Rattus norvegicus [Yu 2000]
- cis-14,15-epoxyeicosatrienoic acid + H2O -> cis-14,15-dihydroxyeicosatrienoic acid; Homo sapiens, Mus musculus [Yamanashi 2018]
- cis-8,9-epoxyeicosatrienoic acid + H2O -> ?; Rattus norvegicus [Yu 2000]
- epoxyeicosatrienoic acid + H2O -> dihydroxyeicosatrienoic acid; Mus musculus, Homo sapiens, Rattus norvegicus, Mus musculus C57BL/6, Rattus norvegicus Sprague Dawley [Luria 2009, Liu 2010, Liu 2015, Meirer 2016]
- epoxyeicosatrienoic acid + H2O -> dihydroxyeicosatrienoic acid (elimination of the biological effects of the substrate, involved in regulation of renal eicosanoid levels and blood pressure, mechanism); Homo sapiens [Yu 2004]
- epoxyeicosatrienoic acid + H2O -> dihydroxyeicosatrienoic acid (physiological function and regulation of the reaction, overview); Rattus norvegicus [Sellers 2005]
- leukotriene A4 + H2O -> 5,6-dihydroxy-7,9,11,14-eicosatetraenoic acid; Mus musculus [Haeggstroem 1986]
- styrene oxide + H2O -> styrene glycol; Gallus gallus [Shihadih 2015]

Substrates and products:
- Asp333, Asp495 and His523 form the catalytic triad; Rattus norvegicus [Arand 1996]
- degradation kinetics of styrene oxide, overview. At 10°C, the enantiopurity of (R)-styrene oxide reaches 99% with 34.8% yield and 80 min reaction time. On the contrary, a 20.5% yield is obtained at 40°C. At 50°C, the enantiopurity more than 98% cannot be obtained for 30 min-reaction. As a conclusion, the yield increased 1.7fold at 10°C, compared to 30°C; Danio rerio [Woo 2012b]
- development of a high throughput cell-based assay for soluble epoxide hydrolase using BacMam technology, determination of Cy3B-fluorescence labeled product Cy3B-DAE-14,15-DHET, i.e. 14-(2-[(2-([(5Z,8Z,11Z)-14,15-dihydroxy-5,8,11-icosatrienoyl]amino)ethyl)amino]-2-oxoethyl)-16,16,18,18-tetramethyl-6,7,7a,8a,9,10,16,18-octahydrobenzo[2'',3''] indolizino[8'',7'':5',6']pyrano[3',2':3,4]pyrido[1,2-a]indol-5-ium-2-sulfonate, overview; Homo sapiens [Xie 2010]
- each monomer is comprised of two distinct structural domains, linked by a proline-rich segment, the 35 kDa C-terminal domain displays epoxide hydrolase activity, while the N-terminal domain exhibits phosphatase activity; Homo sapiens, Mus musculus [Qiu 2011]
- enantioselectivity with fatty acid epoxide substrates; Rattus norvegicus [Summerer 2002]
- human soluble EH (sEH or EPHX2) and human or murine epoxide hydrolase-3 (EH3 or EPHX3) hydrolyze cis or trans allylic epoxides to single diastereomers, identical to the major isomers detected in epidermis. Microsomal EH (mEH or EPHX1, EC 3.3.2.9) is inactive with these substrates. 12,13-trans-Epoxy-octadeca-9E-enoic acid is completely hydrolyzed by human sEH, human EH3, and N-truncated murine EH3 and mostly hydrolyzed using the N-truncated+7aa-insert murine EH3. 12,13-cis-Epoxy-octadeca-9E-enoic acid is hardly hydrolyzed by human EH3, N-truncated murine EH3, and the N-truncated+7aa-insert murine EH3, and 30% hydrolysis is observed using human sEH. At low substrate concentrations, EPHX2 hydrolyzes 14,15-epoxyeicosatrienoic acid (EET) at twice the rate of the epidermal epoxyalcohol, 9R,10R-trans-epoxy-11E-13R-hydroxy-octadecenoic acid, whereas human or murine EPHX3 hydrolyze the allylic epoxyalcohol at 31fold and 39fold higher rates, respectively; Homo sapiens, Mus musculus [Yamanashi 2018]
- involvement of the Asp333-His523 pair in the catalytic mechanism; Mus musculus [Pinot 1995]
- kinetic analysis of the effects of human enzyme polymorphisms on the N-terminal phosphatase activity of soluble epoxide hydrolase activity; Homo sapiens [Enayetallah 2006a]
- microsomal enzyme shows highest activity with trans-2-methylstyrane oxide, followed by styrene 7,8-oxide, cis-2-methylstyrene oxide, cis-1,2-dimethylstyrene oxide, trans-1,2-dimethylstyrene oxide and 2,2-dimethylstyrene oxide. With the cytosolic enzyme the same order is obtained for the first three substrates, whereas activity with 2,2-dimethylstyrene oxide is higher than with cis-1,2-dimethylstyrene oxide and no hydration occurs with trans-1,2-dimethylstyrene oxide; Homo sapiens [Schladt 1988b]
- plant enzymes prefer trans- over cis-epoxides of sterically hindered substrates like stilbene oxides; Vicia sativa, Triticum aestivum, Spinacia oleracea, Zea mays, Solanum tuberosum, Nicotiana tabacum, Glycine max, Arabidopsis thaliana, Brassica napus, Ricinus communis, Apium graveolens, Oryza sativa, Ananas comosus, Euphorbia lagascae, Citrus jambhiri, Malus pumila [Newman 2005]
- reaction mechanism with flurogenic substrates; Mus musculus, Homo sapiens [Jones 2005]
- sEH has phosphatase activity as well as epoxide hydrolase activity; Homo sapiens [Oguro 2009a]
- sEH is bifunctional enzyme with C-terminal hydrolase and N-terminal phosphatase activities; Mus musculus [Luria 2009]
- sEH prefers gem-di-, trans-di-, cis-di-, tri-, and tetra-substituted epoxides; Mus musculus, Rattus norvegicus [Morisseau 2005]
- substrate specificity, 2 enzymes with different specificities termed cytosolic TESO hydrolase and cytosolic PNSO hydrolase, no activity with benz[a]pyrene 4,5-oxide; Homo sapiens [Wang 1982]
- substrate specificity, no activity with benz[a]pyrene 4,5-oxide; Rattus norvegicus [Wang 1982]
- substrate specificity, the enzyme prefers trans- over cis-epoxides of sterically hindered substrates like stilbene oxides, the C-terminal domain catalyzes epoxy fatty acid hydrolysis, the N-terminal catalytic domain has also phosphatase activity with specificity for fatty acid diol phosphates, except for the isozyme EPXH2B, overview; Mus musculus [Newman 2005]
- substrate specificity, the microsomal enzyme rapidly hydrolyzes epoxides on cyclic systems as well as mono, 1,1-di and cis-1,2-disubstituted epoxides; Mus musculus, Homo sapiens, Rattus norvegicus, Oryctolagus cuniculus, Macaca mulatta [Wixtrom 1985]
- the C-terminal domain of the soluble epoxide hydrolase metabolizes epoxyeicosatrienoic acids, EETs, to their less active diols, while the N-terminal domain demonstrates lipid phosphatase activity; Mus musculus, Homo sapiens, Mus musculus C57BL/6 [Keserue 2010]
- the N-terminal domain of the enzyme is a functional phosphatase unaffected by a number of classic phosphatase inhibitors. The phosphatase domain has high specificity for lipophilic phosphates; Homo sapiens [Newman 2003]
- the enzyme also shows phosphatase activity, EC 3.1.3.76, sEH prefers gem-di-, trans-di-, cis-di-, tri-, and tetra-substituted epoxides; Homo sapiens [Morisseau 2005]
- the enzyme does not show phosphatase activity toward 4-methylumbelliferyl phosphate or several lysophosphatidic acids; Xenopus laevis [Purba 2014]
- the enzyme has a broad substrate range and shows high regio- and enantioselectivity for nucleophilic ring opening by Asp333; Mus musculus [Lonsdale 2012]
- the enzyme possesses an epoxide hydrolyzing as well as a lipid phosphatase activity. Favored sEH substrates are trans-substituted over cis-substituted epoxides; Mammalia [Revermann 2010b]
- the enzyme prefers trans- over cis-epoxides of sterically hindered substrates like stilbene oxides, the C-terminal domain catalyzes epoxy fatty acid hydrolysis, the N-terminal catalytic domain has also phosphatase activity with specificity for fatty acid diol phosphates; Cavia porcellus, Sus scrofa, Oryctolagus cuniculus, Mesocricetus auratus, Equus caballus, Macaca mulatta, Papio sp. [Newman 2005]
- the enzyme prefers trans- over cis-epoxides of sterically hindered substrates like stilbene oxides, the C-terminal domain catalyzes epoxy fatty acid hydrolysis, the N-terminal catalytic domain has also phosphatase activity with specificity for fatty acid diol phosphates, overview; Homo sapiens, Rattus norvegicus [Newman 2005]
- the sEH is a dual function enzyme that generates dihydroxy-fatty acids via its C-terminal hydrolase domain, while the N-terminal phosphatase domain has been proposed to have lipid phosphatase activity, bifunctional epoxide hydrolase 2 includes cytosolic epoxide hydrolase 2, sEH, EC 3.3.2.10, and lipid-phosphate phosphatase, EC 3.1.3.76; Mus musculus, Mus musculus C57BL/6 [Mangels 2016]
- (10R)-hydroxy-(11S,12S)-epoxy-(5Z,8Z,14Z)-eicosatrienoic acid + H2O -> (10R,11R,12S)-trihydroxy-(5Z,8Z,14Z)-eicosatrienoic acid (i.e. hepoxilin B3); Homo sapiens, Rattus norvegicus [Cronin 2011]
- (11S,12S)-epoxy-5,14-cis-7,9-trans-eicosatetraenoic acid + H2O -> (11R,12S)-dihydroxy-5,14-cis-7,9-trans-eicosatetraenoic acid + H2O (i.e. 11,12-leukotriene A4); Cavia porcellus [Miki 1989]
- (12Z)-9,10-epoxyoctadec-12-enoic acid -> (12Z)-9,10-dihydroxyoctadec-12-enoic acid; Strongylocentrotus purpuratus [Harris 2008]
- (1S,2S)-beta-methylstyrene oxide + H2O -> ? (enzyme attacks almost exclusively at the benzylic position); Homo sapiens [Hopmann 2006]
- (3-phenyl-oxiranyl)-acetic acid cyano-(6-methoxy-naphthalen-2-yl)-methyl ester + H2O -> 6-methoxy-2-naphthaldehyde + ? (substrate for high-throughput screen; product: product is fluorescent); Homo sapiens [Wolf 2006]
- (3-phenyl-oxiranyl)-acetic acid cyano-(6-methoxy-naphthalen-2-yl)-methyl ester + H2O -> ?; Gallus gallus [Shihadih 2015]
- (3-phenyl-oxiranyl)-acetic acid cyano-(6-methoxynaphthalen-2-yl)-methyl ester + H2O -> 6-methoxy-2-naphthaldehyde + ?; Homo sapiens [Shi 2008]
- (5Z,11Z,14Z)-8,9-epoxyeicosa-5,11,14-trienoic acid + H2O -> (5Z,11Z,14Z)-8,9-dihydroxyeicosa-5,11,14-trienoic acid (i.e. 8,9-EET; product: i.e. 8,9-DHET); Homo sapiens, Mus musculus, Rattus norvegicus [Decker 2009, Ulu 2008, Revermann 2009, Fife 2008]
- (5Z,11Z,14Z)-8,9-epoxyeicosa-8,11,14-trienoic acid + H2O -> (5Z,11Z,14Z)-8,9-dihydroxyeicosa-5,11,14-trienoic acid; Strongylocentrotus purpuratus [Harris 2008]
- (5Z,8Z)-N-((2-methoxy-4-(3-(trifluoromethyl)-3H-diazirin-3-yl)phenyl)sulfonyl)-10-(3-((Z)-oct-2-en-1-yl)oxiran-2-yl)deca-5,8-dienamide + H2O -> ?; Homo sapiens [Lee 2017]
- (5Z,8Z,11Z)-14,15-epoxyeicosa-5,8,11-trienoic acid + H2O -> (5Z,8Z,11Z)-14,15-dihydroxyeicosa-5,8,11-trienoic acid; Strongylocentrotus purpuratus [Harris 2008]
- (5Z,8Z,11Z)-14,15-epoxyeicosa-5,8,11-trienoic acid + H2O -> (5Z,8Z,11Z)-14,15-dihydroxyeicosa-5,8,11-trienoic acid (binding structure in the active site, docking analysis and molecular dynamics simulations); Homo sapiens [Lee 2017]
- (5Z,8Z,11Z)-14,15-epoxyeicosa-5,8,11-trienoic acid + H2O -> (5Z,8Z,11Z)-14,15-dihydroxyeicosa-5,8,11-trienoic acid (i.e. 14,15-EET; product: i.e. 14,15-DHET); Mus musculus, Homo sapiens, Rattus norvegicus [Motoki 2008, Decker 2009, Gross 2009, Ulu 2008, Revermann 2009, Fife 2008, Monti 2008, Morisseau 2008]
- (5Z,8Z,11Z)-14,15-epoxyeicosatrienoic acid + H2O -> (5Z,8Z,11Z)-14,15-dihydroxyeicosatrienoic acid; Mus musculus, Homo sapiens, Rattus norvegicus [Luria 2009, Merkel 2010, Revermann 2010a, Wang 2010, Iliff 2009]
- (5Z,8Z,11Z)-14,15-epoxyeicosatrienoic acid + H2O -> (5Z,8Z,11Z)-14,15-dihydroxyeicosatrienoic acid (enzyme-substrate binding, overview); Bos taurus, Homo sapiens [Falck 2009]
- (5Z,8Z,11Z)-14,15-epoxyeicosatrienoic acid + H2O -> (5Z,8Z,11Z)-14,15-dihydroxyeicosatrienoic acid (preferred substrate); Homo sapiens [Xie 2010]
- (5Z,8Z,11Z)-N-((2-methoxy-4-(3-(trifluoromethyl)-3H-diazirin-3-yl)phenyl) sulfonyl)-13-(3-pentyloxiran-2-yl)trideca-5,8,11-trienamide + H2O -> ?; Homo sapiens [Lee 2017]
- (5Z,8Z,14Z)-11,12-epoxyeicosa-5,8,14-trienoic acid + H2O -> (5Z,8Z,14Z)-11,12-dihydroxyeicosa-5,8,14-trienoic acid; Strongylocentrotus purpuratus [Harris 2008]
- (5Z,8Z,14Z)-11,12-epoxyeicosa-5,8,14-trienoic acid + H2O -> (5Z,8Z,14Z)-11,12-dihydroxyeicosa-5,8,14-trienoic acid (i.e. 11,12-EET; product: i.e. 11,12-DHET); Homo sapiens, Mus musculus, Rattus norvegicus [Decker 2009, Keserue 2008, Ulu 2008, Revermann 2009, Fife 2008]
- (5Z,8Z,14Z)-11,12-epoxyeicosatrienoic acid + H2O -> (5Z,8Z,14Z)-11,12-dihydroxyeicosatrienoic acid (preferred substrate); Homo sapiens [Xie 2010]
- (8R)-hydroxy-(11S,12S)-epoxy-(5Z,9E,14Z)-eicosatrienoic acid + H2O -> (8R,11R,12S)-trihydroxy-(5Z,9E,14Z)-eicosatrienoic acid (i.e. hepoxilin A3, hydrolysis in liver is mainly catalyzed by soluble epoxide hydrolase); Homo sapiens, Rattus norvegicus [Cronin 2011]
- (8Z,11Z,14Z)-5,6-epoxyeicosa-8,11,14-trienoic acid + H2O -> (8Z,11Z,14Z)-5,6-dihydroxyeicosa-8,11,14-trienoic acid (i.e. 5,6-EET; product: i.e. 5,6-DHET); Homo sapiens, Mus musculus, Rattus norvegicus [Decker 2009, Revermann 2009, Fife 2008]
- (9Z)-12,13-epoxyoctadec-9-enoic acid + H2O -> (9Z)-12,13-dihydroxyoctadec-9-enoic acid; Strongylocentrotus purpuratus [Harris 2008]
- (9Z)-12,13-epoxyoctadecenoic acid + H2O -> (9Z)-12,13-dihydroxyoctadecenoic acid; Mus musculus, Mus musculus C57BL/6 [Mangels 2016]
- (R)-1-chloro-2-(2,4-difluorophenyl)-2,3-epoxypropane + H2O -> (R)-3-chloro-2-(2,4-difluoro-phenyl)-propane-1,2-diol (in a racemic mixture only the (R)-enantiomeric epoxide is converted to the (R)-enantiomeric diol); Aspergillus niger [Monfort 2004]
- (R)-4-nitrostyrene oxide + H2O -> ?; Aspergillus niger, Aspergillus niger LCP521 [Arand 1999]
- (R)-glycidyl phenyl ether + H2O -> ? (the hydrolysis of (R)-epoxide in the presence of Tween-80 is 25.6 times faster than that of the (S)-epoxide); Priestia megaterium, Priestia megaterium ECU1001 [Gong 2003]
- (R)-p-nitrostyrene oxide + H2O -> 1-(4-nitrophenyl)ethane-1,2-diol; Aspergillus niger, Agrobacterium tumefaciens, Agrobacterium tumefaciens AD1 [Morisseau 1999, Rink 2000]
- (R)-styrene oxide + H2O -> (R)-styrene glycol (low activity, the enzyme enantioselective and preferentially hydrolyzes (S)-styrene oxide); Trichoderma reesei, Trichoderma reesei QM9414 [de Oliveira 2016]
- (R)-styrene oxide + H2O -> 1-phenylethane-1,2-diol; Agrobacterium tumefaciens, Agrobacterium tumefaciens AD1 [Rink 2000]
- (R,S)-4-nitrostyrene oxide + H2O -> 1-(4-nitrophenyl)ethane-1,2-diol; Aspergillus niger [Morisseau 1999]
- (S)-4-nitrostyrene oxide -> 1-(4-nitrophenyl)ethane-1,2-diol; Aspergillus niger [Morisseau 1999]
- (S)-p-nitrostyrene oxide + H2O -> 1-(4-nitrophenyl)ethane-1,2-diol; Agrobacterium tumefaciens, Agrobacterium tumefaciens AD1 [Rink 2000]
- (S)-styrene oxide + H2O -> (S)-phenyl-1,2-ethanediol (wild-type and mutant enzymes prefer the S-enantiomer, enantioselective hydrolytic activity of sEH); Danio rerio [Woo 2012b]
- (S)-styrene oxide + H2O -> (S)-styrene glycol (the enzyme enantioselective and preferentially hydrolyzes (S)-styrene oxide); Trichoderma reesei, Trichoderma reesei QM9414 [de Oliveira 2016]
- (S)-styrene oxide + H2O -> 1-phenylethane-1,2-diol (preferred attack at the benzylic position); Homo sapiens [Hopmann 2006]
- (S)-styrene oxide + H2O -> ?; Agrobacterium tumefaciens, Agrobacterium tumefaciens AD1 [Rink 2000]
- 1,2,3,4,9,9-hexachloro-6,7-epoxy-1,4,41,5,6,7,8,8a-octahydro-1,4-methanonaphthalene + H2O -> ? (i.e. HEOM); Mus musculus, Homo sapiens, Rattus norvegicus, Oryctolagus cuniculus, Macaca mulatta [Wixtrom 1985]
- 1,3-trans-diphenylpropene oxide + H2O -> 1,3-diphenylpropane-1,2-diol (little to no selectivity for cis-isomer or trans-isomer); Arabidopsis thaliana [Morisseau 2000]
- 1,3-trans-diphenylpropene oxide + H2O -> 1,3-diphenylpropane-1,2-diol (sEH-selective substrate); Rattus norvegicus [Rawal 2009]
- 1-myristoyl-sn-glycerol 3-phosphate + H2O -> ?; Homo sapiens [Morisseau 2014]
- 11,12-epoxy-eicosatrienoic acid + H2O -> 11,12-dihydroxy-eicosatrienoic acid; Homo sapiens [Lee 2017]
- 11,12-epoxyeicosatrienoic acid + H2O -> 11,12-dihydroxyeicosatrienoic acid; Gallus gallus, Homo sapiens, Xenopus laevis [Labitzke 2007, Ulu 2008, Purba 2014]
- 11,12-leukotriene A4 + H2O -> ?; Cavia porcellus [Newman 2005]
- 11R,12S-epoxyeicosatrienoic acid + H2O -> 11R,12S-dihydroxyeicosatrienoic acid; Mus musculus [Newman 2005]
- 11S,12R-epoxyeicosatrienoic acid + H2O -> 11S,12R-hydroxyeicosatrienoic acid; Mus musculus [Newman 2005]
- 12,13-cis-epoxy-octadeca-9E-enoic acid + H2O -> ?; Homo sapiens [Yamanashi 2018]
- 12,13-epoxy octadeca-(9Z)-eneoic acid + H2O -> ?; Vicia sativa, Triticum aestivum, Spinacia oleracea, Zea mays, Solanum tuberosum, Nicotiana tabacum, Glycine max, Arabidopsis thaliana, Brassica napus, Ricinus communis, Apium graveolens, Oryza sativa, Ananas comosus, Euphorbia lagascae, Citrus jambhiri, Malus pumila [Newman 2005]
- 12,13-trans-epoxy-octadeca-9E-enoic acid + H2O -> ?; Homo sapiens [Yamanashi 2018]
- 12-phosphonooxyoctadec-9E-enoic acid + H2O -> (9E)-octadecenoic acid + phosphate; Homo sapiens [Newman 2003]
- 12-phosphonooxyoctadec-9Z-enoic acid + H2O -> (9Z)-octadecenoic acid + phosphate; Homo sapiens [Newman 2003]
- 12-phosphonooxyoctadecanoic acid + H2O -> octadecanoic acid + phosphate; Homo sapiens [Newman 2003]
- 14,15-epoxy-(5Z,8Z,11Z)-eicosatrienoic acid + H2O -> 14,15-dihydroxyeicosatrienoic acid; Homo sapiens [Harris 2013]
- 14,15-epoxyeicosatrienoic acid + H2O -> 14,15-dihydroxyeicosatrienoic acid; Gallus gallus, Homo sapiens, Xenopus laevis [Labitzke 2007, Ulu 2008, Purba 2014, Morisseau 2014]
- 14,15-leukotriene A4 + H2O -> ?; Cavia porcellus [Miki 1989, Newman 2005]
- 14R,15S-epoxyeicosatrienoic acid + H2O -> 14R,15S-dihydroxyeicosatrienoic acid; Mus musculus [Newman 2005]
- 14S,15R-epoxyeicosatrienoic acid + H2O -> 14S,15R-dihydroxyeicosatrienoic acid; Mus musculus [Newman 2005]
- 14S,15S-trans-epoxy-(5Z,8Z,10E,12E)-eicosatetraenoic acid + H2O -> 14S,15R-dihydroxy-(5Z,8Z,10E,12E)-eicosatetraenoic acid; Mus musculus [Newman 2005]
- 2,2-dimethylstyrene oxide + H2O -> ?; Homo sapiens [Schladt 1988b]
- 2,3-epoxy-1,3-diphenyl-propane + H2O -> ?; Mus musculus, Homo sapiens, Rattus norvegicus, Solanum tuberosum, Arabidopsis thaliana [Morisseau 2000]
- 2,3-squalene oxide + H2O -> ?; Mus musculus, Homo sapiens, Rattus norvegicus, Oryctolagus cuniculus, Macaca mulatta [Wixtrom 1985]
- 2-acetylaminofluorene + H2O -> ?; Mus musculus, Homo sapiens, Rattus norvegicus, Oryctolagus cuniculus, Macaca mulatta [Wixtrom 1985]
- 2-methyl styrene oxide + H2O -> (2R)-2-phenylpropane-1,2-diol (product: highly enantioselective in ionic liquid [bmim][PF6]in presence of 10% water); Mus musculus [Chiappe 2007]

References:
[Wixtrom 1985] Wixtrom, R.N.; Hammock, B.D. Membrane-bound and soluble-fraction epoxide hydrolases (1985), Biochem. Pharmacol. Toxicol., 1, 1-93.
[Wang 1982] Wang, P.; Meijer, J.; Guengerich, F.P. Purification of human liver cytosolic epoxide hydrolase and comparison to the microsomal enzyme (1982), Biochemistry, 21, 5769-5776.
[Schladt 1988b] Schladt, L.; Thomas, H.; Hartmann, R.; Oesch, F. Human liver cytosolic epoxide hydrolases (1988), Eur. J. Biochem., 176, 715-723.
[Miki 1989] Miki, I.; Shimizu, T.; Seyama, Y.; Kitamura, S.; Yamaguchi, K.; Sano, H.; Ueno, H.; Hiratsuka, A.; Watanabe, T. Enzymic conversion of 11,12-leukotriene A4 to 11,12-dihydroxy-5,14-cis-7,9-trans-eicosatetraenoic acid. Purification of an epoxide hydrolase from the guinea pig liver cytosol (1989), J. Biol. Chem., 264, 5799-5805.
[Arand 1996] Arand, M.; Wagner, H.; Oesch, F. Asp333, Asp495, and His523 form the catalytic triad of rat soluble epoxide hydrolase (1996), J. Biol. Chem., 271, 4223-4229.
[Pinot 1995] Pinot, F.; Grant, D.F.; Beetham, J.K.; Parker, A.G.; Borhan, B.; Landt, S.; Jones, A.D.; Hammock, B.D. Molecular and biochemical evidence for the involvement of the Asp-333-His-523 pair in the catalytic mechanism of soluble epoxide hydrolase (1995), J. Biol. Chem., 270, 7968-7974.
[Morisseau 1999] Morisseau, C.; Archelas, A.; Guitton, C.; Faucher, D.; Furstoss, R.; Baratti, J.C. Purification and characterization of a highly enantioselective epoxide hydrolase from Aspergillus niger (1999), Eur. J. Biochem., 263, 386-395.
[Morisseau 2000] Morisseau, C.; Beetham, J.K.; Pinot, F.; Debernard, S.; Newman, J.W.; Hammock, B.D. Cress and potato soluble epoxide hydrolases: purification, biochemical characterization, and comparison to mammalian enzymes (2000), Arch. Biochem. Biophys., 378, 321-332.
[Summerer 2002] Summerer, S.; Hanano, A.; Utsumi, S.; Arand, M.; Schuber, F.; Blee, E. Stereochemical features of the hydrolysis of 9,10-epoxystearic acid catalysed by plant and mammalian epoxide hydrolases (2002), Biochem. J., 366, 471-480.
[Rink 2000] Rink, R.; Kingma, J.; Lutje Spelberg, J.H.; Janssen, D.B. Tyrosine residues serve as proton donor in the catalytic mechanism of epoxide hydrolase from Agrobacterium radiobacter (2000), Biochemistry, 39, 5600-5613.
[Newman 2003] Newman, J.W.; Morisseau, C.; Harris, T.R.; Hammock, B.D. The soluble epoxide hydrolase encoded by EPXH2 is a bifunctional enzyme with novel lipid phosphate phosphatase activity (2003), Proc. Natl. Acad. Sci. USA, 100, 1558-1563.
[Monfort 2004] Monfort, N.; Archelas, A.; Furstoss, R. Enzymatic transformations. Part 55: Highly productive epoxide hydrolase catalyzed resolution of an azole antifungal key synthon (2004), Tetrahedron, 60, 601-605.
[DuTeaux 2004] DuTeaux, S.B.; Newman, J.W.; Morisseau, C.; Fairbairn, E.A.; Jelks, K.; Hammock, B.D.; Miller, M.G. Epoxide hydrolases in the rat epididymis: possible roles in xenobiotic and endogenous fatty acid metabolism (2004), Toxicol. Sci., 78, 187-195.
[Yu 2004] Yu, Z.; Davis, B.B.; Morisseau, C.; Hammock, B.D.; Olson, J.L.; Kroetz, D.L.; Weiss, R.H. Vascular localization of soluble epoxide hydrolase in the human kidney (2004), Am. J. Physiol., 286, F720-726.
[Jones 2005] Jones, P.D.; Wolf, N.M.; Morisseau, C.; Whetstone, P.; Hock, B.; Hammock, B.D. Fluorescent substrates for soluble epoxide hydrolase and application to inhibition studies (2005), Anal. Biochem., 343, 66-75.
[Morisseau 2005] Morisseau, C.; Hammock, B.D. Epoxide hydrolases: mechanisms, inhibitor designs, and biological roles (2005), Annu. Rev. Pharmacol. Toxicol., 45, 311-333.
[Enayetallah 2006a] Enayetallah, A.E.; Grant, D.F. Effects of human soluble epoxide hydrolase polymorphisms on isoprenoid phosphate hydrolysis (2006), Biochem. Biophys. Res. Commun., 341, 254-260.
[Arand 1999] Arand, M.; Hemmer, H.; Duerk, H.; Barattis, J.; Archelas, A.; Furstoss, R. Cloning and molecular characterization of a soluble epoxide hydrolase from Aspergillus niger that is related to mammalian microsomal epoxide hydrolase (1999), Biochem. J., 344, 273-280.
[Yu 2000] Yu, Z.; Xu, F.; Huse, L.M.; Morisseau, C.; Draper, A.J.; Newman, J.W.; Parker, C.; Graham, L.; Engler, M.M.; Hammock, B.D.; Zeldin, D.C.; Kroetz, D.L. Soluble epoxide hydrolase regulates hydrolysis of vasoactive epoxyeicosatrienoic acids (2000), Circ. Res., 87, 992-998.
[Sellers 2005] Sellers, K.W.; Sun, C.; Diez-Freire, C.; Waki, H.; Morisseau, C.; Falck, J.R.; Hammock, B.D.; Paton, J.F.; Raizada, M.K. Novel mechanism of brain soluble epoxide hydrolase-mediated blood pressure regulation in the spontaneously hypertensive rat (2005), FASEB J., 19, 626-628.
[Haeggstroem 1986] Haeggstroem, J.; Meijer, J.; Radmark, O. Leukotriene A4. Enzymatic conversion into 5,6-dihydroxy-7,9,11,14-eicosatetraenoic acid by mouse liver cytosolic epoxide hydrolase (1986), J. Biol. Chem., 261, 6332-6337.
[Newman 2005] Newman, J.W.; Morisseau, C.; Hammock, B.D. Epoxide hydrolases: their roles and interactions with lipid metabolism (2005), Prog. Lipid Res., 44, 1-51.
[Gong 2003] Gong, P.F.; Xu, J.H.; Tang, Y.F.; Wu, H.Y. Improved catalytic performance of Bacillus megaterium epoxide hydrolase in a medium containing Tween-80 (2003), Biotechnol. Prog., 19, 652-654.
[Wolf 2006] Wolf, N.M.; Morisseau, C.; Jones, P.D.; Hock, B.; Hammock, B.D. Development of a high-throughput screen for soluble epoxide hydrolase inhibition (2006), Anal. Biochem., 355, 71-80.
[Labitzke 2007] Labitzke, E.M.; Diani-Moore, S.; Rifkind, A.B. Mitochondrial P450-dependent arachidonic acid metabolism by TCDD-induced hepatic CYP1A5; conversion of EETs to DHETs by mitochondrial soluble epoxide hydrolase (2007), Arch. Biochem. Biophys., 468, 70-81.
[Chiappe 2007] Chiappe, C.; Leandri, E.; Hammock, B.D.; Morisseau, C. Effect of ionic liquids on epoxide hydrolase-catalyzed synthesis of chiral 1,2-diols (2007), Green Chem., 9, 162-168.
[Hopmann 2006] Hopmann, K.H.; Himo, F. Insights into the reaction mechanism of soluble epoxide hydrolase from theoretical active site mutants (2006), J. Phys. Chem. B, 110, 21299-21310.
[Motoki 2008] Motoki, A.; Merkel, M.J.; Packwood, W.H.; Cao, Z.; Liu, L.; Iliff, J.; Alkayed, N.J.; Van Winkle, D.M. Soluble epoxide hydrolase inhibition and gene deletion are protective against myocardial ischemia-reperfusion injury in vivo (2008), Am. J. Physiol. Heart Circ. Physiol., 295, H2128-H2134.
[Decker 2009] Decker, M.; Arand, M.; Cronin, A. Mammalian epoxide hydrolases in xenobiotic metabolism and signalling (2009), Arch. Toxicol., 83, 297-318.
[Gross 2009] Gross, G.J.; Nithipatikom, K. Soluble epoxide hydrolase: a new target for cardioprotection (2009), Curr. Opin. Investig. Drugs, 10, 253-258.
[Harris 2008] Harris, T.R.; Aronov, P.A.; Hammock, B.D. Soluble epoxide hydrolase homologs in Strongylocentrotus purpuratus suggest a gene duplication event and subsequent divergence (2008), DNA Cell Biol., 27, 467-477.
[Keserue 2008] Keserue, B.; Barbosa-Sicard, E.; Popp, R.; Fisslthaler, B.; Dietrich, A.; Gudermann, T.; Hammock, B.D.; Falck, J.R.; Weissmann, N.; Busse, R.; Fleming, I. Epoxyeicosatrienoic acids and the soluble epoxide hydrolase are determinants of pulmonary artery pressure and the acute hypoxic pulmonary vasoconstrictor response (2008), FASEB J., 22, 4306-4315.
[Ulu 2008] Ulu, A.; Davis, B.B.; Tsai, H.J.; Kim, I.H.; Morisseau, C.; Inceoglu, B.; Fiehn, O.; Hammock, B.D.; Weiss, R.H. Soluble epoxide hydrolase inhibitors reduce the development of atherosclerosis in apolipoprotein e-knockout mouse model (2008), J. Cardiovasc. Pharmacol., 52, 314-323.
[Revermann 2009] Revermann, M.; Barbosa-Sicard, E.; Dony, E.; Schermuly, R.T.; Morisseau, C.; Geisslinger, G.; Fleming, I.; Hammock, B.D.; Brandes, R.P. Inhibition of the soluble epoxide hydrolase attenuates monocrotaline-induced pulmonary hypertension in rats (2009), J. Hypertens., 27, 322-331.
[Rawal 2009] Rawal, S.; Morisseau, C.; Hammock, B.D.; Shivachar, A.C. Differential subcellular distribution and colocalization of the microsomal and soluble epoxide hydrolases in cultured neonatal rat brain cortical astrocytes (2009), J. Neurosci. Res., 87, 218-227.
[Fife 2008] Fife, K.L.; Liu, Y.; Schmelzer, K.R.; Tsai, H.J.; Kim, I.H.; Morisseau, C.; Hammock, B.D.; Kroetz, D.L. Inhibition of soluble epoxide hydrolase does not protect against endotoxin-mediated hepatic inflammation (2008), J. Pharmacol. Exp. Ther., 327, 707-715.
[Monti 2008] Monti, J.; Fischer, J.; Paskas, S.; Heinig, M.; Schulz, H.; Goesele, C.; Heuser, A.; Fischer, R.; Schmidt, C.; Schirdewan, A.; Gross, V.; Hummel, O.; Maatz, H.; Patone, G.; Saar, K.; Vingron, M.; Weldon, S.M.; Lindpaintner, K.; Hammock, B.D.; Rohde, K.; Dietz, R.; Cook, S.A.; Schunck, W.H.; Luft, F.C.; Hub, H.u.b.n. Soluble epoxide hydrolase is a susceptibility factor for heart failure in a rat model of human disease (2008), Nat. Genet., 40, 529-537.
[Morisseau 2008] Morisseau, C.; Hammock, B.D. Gerry Brooks and epoxide hydrolases: four decades to a pharmaceutical (2008), Pest Manag. Sci., 64, 594-609.
[Shi 2008] Shi, D.H.; Xu, C.; Guo, B.X.; Wang, X.T.; Chen, Y.X.; Tan, R.X. Inhibition of soluble epoxide hydrolase by extracts derived from inflammation-treating Chinese medicinal herbs (2008), Phytother. Res., 22, 1264-1268.
[Luria 2009] Luria, A.; Morisseau, C.; Tsai, H.J.; Yang, J.; Inceoglu, B.; De Taeye, B.; Watkins, S.M.; Wiest, M.M.; German, J.B.; Hammock, B.D. Alteration in plasma testosterone levels in male mice lacking soluble epoxide hydrolase (2009), Am. J. Physiol. Endocrinol. Metab., 297, E375-E383.
[Merkel 2010] Merkel, M.J.; Liu, L.; Cao, Z.; Packwood, W.; Young, J.; Alkayed, N.J.; Van Winkle, D.M. Inhibition of soluble epoxide hydrolase preserves cardiomyocytes: role of STAT3 signaling (2010), Am. J. Physiol. Heart Circ. Physiol., 298, H679-H687.
[Revermann 2010a] Revermann, M.; Schloss, M.; Barbosa-Sicard, E.; Mieth, A.; Liebner, S.; Morisseau, C.; Geisslinger, G.; Schermuly, R.T.; Fleming, I.; Hammock, B.D.; Brandes, R.P. Soluble epoxide hydrolase deficiency attenuates neointima formation in the femoral cuff model of hyperlipidemic mice (2010), Arterioscler. Thromb. Vasc. Biol., 30, 909-914.
[Liu 2010] Liu, J.Y.; Yang, J.; Inceoglu, B.; Qiu, H.; Ulu, A.; Hwang, S.H.; Chiamvimonvat, N.; Hammock, B.D. Inhibition of soluble epoxide hydrolase enhances the anti-inflammatory effects of aspirin and 5-lipoxygenase activation protein inhibitor in a murine model (2010), Biochem. Pharmacol., 79, 880-887.
[Oguro 2009a] Oguro, A.; Sakamoto, K.; Suzuki, S.; Imaoka, S. Contribution of hydrolase and phosphatase domains in soluble epoxide hydrolase to vascular endothelial growth factor expression and cell growth (2009), Biol. Pharm. Bull., 32, 1962-1967.
[Keserue 2010] Keserue, B.; Barbosa-Sicard, E.; Schermuly, R.T.; Tanaka, H.; Hammock, B.D.; Weissmann, N.; Fisslthaler, B.; Fleming, I. Hypoxia-induced pulmonary hypertension: comparison of soluble epoxide hydrolase deletion vs. inhibition (2010), Cardiovasc. Res., 85, 232-240.
[Qiu 2011] Qiu, H.; Li, N.; Liu, J.Y.; Harris, T.R.; Hammock, B.D.; Chiamvimonvat, N. Soluble epoxide hydrolase inhibitors and heart failure (2011), Cardiovasc. Ther., 29, 99-111.
[Wang 2010] Wang, Y.X.; Ulu, A.; Zhang, L.N.; Hammock, B. Soluble epoxide hydrolase in atherosclerosis (2010), Curr. Atheroscler. Rep., 12, 174-183.
[Revermann 2010b] Revermann, M. Pharmacological inhibition of the soluble epoxide hydrolase-from mouse to man (2010), Curr. Opin. Pharmacol., 10, 173-178.
[Marino 2009] Marino, J.P. Soluble epoxide hydrolase, a target with multiple opportunities for cardiovascular drug discovery (2009), Curr. Top. Med. Chem., 9, 452-463.
[Iliff 2009] Iliff, J.J.; Alkayed, N.J. Soluble epoxide hydrolase inhibition: targeting multiple mechanisms of ischemic brain injury with a single agent (2009), Future Neurol., 4, 179-199.
[Chaudhary 2010] Chaudhary, K.R.; Abukhashim, M.; Hwang, S.H.; Hammock, B.D.; Seubert, J.M. Inhibition of soluble epoxide hydrolase by trans-4-[4-(3-adamantan-1-yl-ureido)-cyclohexyloxy]-benzoic acid is protective against ischemia-reperfusion injury (2010), J. Cardiovasc. Pharmacol., 55, 67-73.
[Falck 2009] Falck, J.; Kodela, R.; Manne, R.; Atcha, K.; Puli, N.; Dubasi, N.; Manthati, V.; Capdevila, J.; Yi, X.; Goldman, D.; Morisseau, C.; Hammock, B.; Campbell, W. 14,15-Epoxyeicosa-5,8,11-trienoic acid (14,15-EET) surrogates containing epoxide bioisosteres: Influence upon vascular relaxation and soluble epoxide hydrolase inhibition (2009), J. Med. Chem., 52, 5069-5075.
[Eldrup 2009] Eldrup, A.B.; Soleymanzadeh, F.; Taylor, S.J.; Muegge, I.; Farrow, N.A.; Joseph, D.; McKellop, K.; Man, C.C.; Kukulka, A.; De Lombaert, S. Structure-based optimization of arylamides as inhibitors of soluble epoxide hydrolase (2009), J. Med. Chem., 52, 5880-5895.
[Deng 2010] Deng, Y.; Theken, K.N.; Lee, C.R. Cytochrome P450 epoxygenases, soluble epoxide hydrolase, and the regulation of cardiovascular inflammation (2010), J. Mol. Cell. Cardiol., 48, 331-341.
[Xie 2010] Xie, W.; Tang, X.; Lu, Q.; Ames, R.S.; Ratcliffe, S.J.; Li, H. Development of a high throughput cell-based assay for soluble epoxide hydrolase using BacMam technology (2010), Mol. Biotechnol., 45, 207-217.
[Imig 2009] Imig, J.D.; Hammock, B.D. Soluble epoxide hydrolase as a therapeutic target for cardiovascular diseases (2009), Nat. Rev. Drug Discov., 8, 794-805.
[Marowsky 2009] Marowsky, A.; Burgener, J.; Falck, J.R.; Fritschy, J.M.; Arand, M. Distribution of soluble and microsomal epoxide hydrolase in the mouse brain and its contribution to cerebral epoxyeicosatrienoic acid metabolism (2009), Neuroscience, 163, 646-661.
[Cronin 2011] Cronin, A.; Decker, M.; Arand, M. Mammalian soluble epoxide hydrolase is identical to liver hepoxilin hydrolase (2011), J. Lipid Res., 52, 712-719.
[Lonsdale 2012] Lonsdale, R.; Hoyle, S.; Grey, D.T.; Ridder, L.; Mulholland, A.J. Determinants of reactivity and selectivity in soluble epoxide hydrolase from quantum mechanics/molecular mechanics modeling (2012), Biochemistry, 51, 1774-1786.
[Purba 2014] Purba, E.R.; Oguro, A.; Imaoka, S. Isolation and characterization of Xenopus soluble epoxide hydrolase (2014), Biochim. Biophys. Acta, 1841, 954-962.
[Shihadih 2015] Shihadih, D.S.; Harris, T.R.; Yang, J.; Merzlikin, O.; Lee, K.S.; Hammock, B.D.; Morisseau, C. Identification of potent inhibitors of the chicken soluble epoxide hydrolase (2015), Bioorg. Med. Chem. Lett., 25, 276-279.
[Harris 2013] Harris, T.R.; Hammock, B.D. Soluble epoxide hydrolase: gene structure, expression and deletion (2013), Gene, 526, 61-74.
[Woo 2012a] Woo, M.; Kim, H.; Lee, E. Development and characterization of recombinant whole cells expressing the soluble epoxide hydrolase of Danio rerio and its variant for enantioselective resolution of racemic styrene oxides (2012), J. Indust. Eng. Chem., 18, 384-391.
[Morisseau 2014] Morisseau, C.; Wecksler, A.T.; Deng, C.; Dong, H.; Yang, J.; Lee, K.S.; Kodani, S.D.; Hammock, B.D. Effect of soluble epoxide hydrolase polymorphism on substrate and inhibitor selectivity and dimer formation (2014), J. Lipid Res., 55, 1131-1138.
[de Oliveira 2016] de Oliveira, G.; Adriani, P.; Borges, F.; Lopes, A.; Campana, P.; Chambergo, F. Epoxide hydrolase of Trichoderma reesei Biochemical properties and conformational characterization (2016), Int. J. Biol. Macromol., 89, 569-574 .
[Lee 2017] Lee, K.S.; Henriksen, N.M.; Ng, C.J.; Yang, J.; Jia, W.; Morisseau, C.; Andaya, A.; Gilson, M.K.; Hammock, B.D. Probing the orientation of inhibitor and epoxy-eicosatrienoic acid binding in the active site of soluble epoxide hydrolase (2017), Arch. Biochem. Biophys., 613, 1-11 .
[Liu 2015] Liu, J.Y.; Tsai, H.J.; Morisseau, C.; Lango, J.; Hwang, S.H.; Watanabe, T.; Kim, I.H.; Hammock, B.D. In vitro and in vivo metabolism of N-adamantyl substituted urea-based soluble epoxide hydrolase inhibitors (2015), Biochem. Pharmacol., 98, 718-731 .
[Woo 2012b] Woo, M.H.;Kim, H.S.; Lee, E.Y. Development and characterization of recombinant whole cells expressing the soluble epoxide hydrolase of Danio rerio and its variant for enantioselective resolution of racemic styrene oxides (2012), J. Ind. Eng. Chem., 18, 384-391 .
[Yamanashi 2018] Yamanashi, H.; Boeglin, W.E.; Morisseau, C.; Davis, R.W.; Sulikowski, G.A.; Hammock, B.D.; Brash, A.R. Catalytic activities of mammalian epoxide hydrolases with cis and trans fatty acid epoxides relevant to skin barrier function (2018), J. Lipid Res., 59, 684-695 .
[Meirer 2016] Meirer, K.; Glatzel, D.; Kretschmer, S.; Wittmann, S.K.; Hartmann, M.; Bloecher, R.; Angioni, C.; Geisslinger, G.; Steinhilber, D.; Hofmann, B.; Fuerst, R.; Proschak, E. Design, synthesis and cellular characterization of a dual inhibitor of 5-lipoxygenase and soluble epoxide hydrolase (2016), Molecules, 22, 45-54 .
[Mangels 2016] Mangels, N.; Awwad, K.; Wettenmann, A.; Dos Santos, L.R.; Froemel, T.; Fleming, I. The soluble epoxide hydrolase determines cholesterol homeostasis by regulating AMPK and SREBP activity (2016), Prostaglandins Other Lipid Mediat., 125, 30-39 .